MNXR186256: reaction in the MetaNetX namespace

Reaction: UDP (MNXM1102128) + H(+) (MNXM1) + isourolithin A 3-O-glucuronide (MNXM818762) = UDP-alpha-D-glucuronate (MNXM1104890) + Isourolithin A (MNXM818756)
Mass and charge balanced.
Compounds:
- UDP (MNXM1102128; chebi:58223), C9H11N2O12P2, charge -3, SMILES O=C1C=CN([C@@H]2O[C@H](COP(=O)([O-])OP(=O)([O-])[O-])[C@@H](O)[C@H]2O)C(=O)N1
- H(+) (MNXM1; mnx:PROTON), H, charge 1, SMILES [H+]
- isourolithin A 3-O-glucuronide (MNXM818762; metacycM:CPD-20721), C19H15O10, charge -1, SMILES O=C1OC2=CC(O[C@@H]3O[C@H](C(=O)[O-])[C@@H](O)[C@H](O)[C@H]3O)=CC=C2C2=C1C=CC(O)=C2
- UDP-alpha-D-glucuronate (MNXM1104890; chebi:58052), C15H19N2O18P2, charge -3, SMILES O=C1C=CN([C@@H]2O[C@H](COP(=O)([O-])OP(=O)([O-])O[C@H]3O[C@H](C(=O)[O-])[C@@H](O)[C@H](O)[C@H]3O)[C@@H](O)[C@H]2O)C(=O)N1
- Isourolithin A (MNXM818756; keggC:C22607), C13H8O4, charge 0, SMILES O=C1OC2=CC(O)=CC=C2C2=C1C=CC(O)=C2
EC numbers: 2.4.1

The same reaction in each source database:
- MetaCyc RXN-19226: UDP-alpha-D-glucuronate + isourolithin A => UDP + isourolithin A 3-O-glucuronide + H+
- ModelSEED rxn45358: UDPglucuronate + 3,9-dihydroxy-urolithin = UDP + isourolithin A 3-O-glucuronide
